CAZyme families that share one substrate:

GH63 (EC 3.2.1.208)
GH13 (EC 2.4.1.352)
GH13 (EC 2.4.1.359)

Name of this entry: CAZyme families acting on glucosylglycerate.